MNXR155723: Sphingolipid C-4 Hydroxylase (Des2)

Reaction: Dihydroceramide (homo sapiens) (MNXM1108385) + O2 (MNXM735438) + NADPH (MNXM738702) = NADP(+) (MNXM5) + Phytoceramide (MNXM742038) + H2O (WATER)
Not balanced or not checked.
Compounds:
- Dihydroceramide (homo sapiens) (MNXM1108385; biggM:dhcrm_hs), C19H38NO3*, charge 0, SMILES [*]C(=O)N[C@@H](CO)[C@H](O)CCCCCCCCCCCCCCC
- O2 (MNXM735438; chebi:15379), O2, charge 0, SMILES O=O
- NADPH (MNXM738702; chebi:57783), C21H26N7O17P3, charge -4, SMILES NC(=O)C1=CN([C@@H]2O[C@H](COP(=O)([O-])OP(=O)([O-])OC[C@H]3O[C@@H](N4C=NC5=C4N=CN=C5N)[C@H](OP(=O)([O-])[O-])[C@@H]3O)[C@@H](O)[C@H]2O)C=CC1
- NADP(+) (MNXM5; chebi:58349), C21H25N7O17P3, charge -3, SMILES NC(=O)C1=CC=C[N+]([C@@H]2O[C@H](COP(=O)([O-])OP(=O)([O-])OC[C@H]3O[C@@H](N4C=NC5=C4N=CN=C5N)[C@H](OP(=O)([O-])[O-])[C@@H]3O)[C@@H](O)[C@H]2O)=C1
- Phytoceramide (MNXM742038; biggM:phcrm_hs), C19H38NO4*, charge 0, SMILES [*]C(=O)NC(CO)[C@H](O)C(O)CCCCCCCCCCCCCC
- H2O (WATER; mnx:WATER), H2O, charge 0, SMILES [H]O[H]

The same reaction in each source database:
- BiGG DES21 (Sphingolipid C-4 Hydroxylase (Des2)): H2O H2O + Nicotinamide adenine dinucleotide phosphate + Phytoceramide = H+ + Nicotinamide adenine dinucleotide phosphate - reduced + O2 O2 + Dihydroceramide (homo sapiens)
